Variant: WDR45B mutation
KEGG variant 56270v1, Homo sapiens
Type: Loss of function
Gene: WDR45B  WD repeat domain 45B

Variations
mutations; OmimVar: 609226

Networks
Autophagy (nt06532)

Diseases
Neurodevelopmental disorder with spastic quadriplegia and brain abnormalities with or without seizures (H02861)

References
Ji C et al. beta-propeller proteins WDR45 and WDR45B regulate autophagosome maturation into autolysosomes in neural cells. Curr Biol 31:1666-1677.e6 (2021) PMID:33636118
